RPS6KA2 (Homo sapiens): relations recorded in HumanCyc
The pairs below are inferred automatically from reactions and complexes. Any citations are for those, not for the pair itself.

RPS6KA2 catalyses a step that follows the step catalysed by OGA [PMID 11788610].